Regulon: SahR regulon
Species: Brucella melitensis 16M
Database: RegPrecise 3
Biological process: Methionine metabolism
Effector: S-adenosylhomocysteine
Regulator family: ArsR
Regulator locus tag: BMEI0558
Regulog: SahR - Rhizobiales
Regulator type: Transcription factor
Regulation mode: repressor
Size: 4 genes in 3 operons
Method: comparative genomics reconstruction; positions are relative to the first gene's start codon

Regulated operons:
Operon ahcY
  Site: GTATAAAGATTTGTTTATAT at -112 (score 6.3)
  ahcY (BMEI2029): Adenosylhomocysteinase (EC 3.3.1.1)
Operon metH
  Site: ACATAAAGATATGTTTATGT at -140 (score 6.8)
  metH (BMEI1759): 5-methyltetrahydrofolate--homocysteine methyltransferase (EC 2.1.1.13)
Operon sahR-metF
  Site: ATATAAACATATCTTTATAT at -45 (score 7)
  sahR (BMEI0558): Transcriptional regulator of methionine metabolism, ArsR family
  metF (BMEI0559): 5,10-methylenetetrahydrofolate reductase (EC 1.5.1.20)
